A biochemical reaction

[Equation]
GDP-mannose + Dolichyl phosphate <=> GDP + Dolichyl phosphate D-mannose

[Compounds]
- GDP (C00035, C10H15N5O11P2)
- GDP-mannose (C00096, C16H25N5O16P2)
- Dolichyl phosphate (C00110, C20H37O4P(C5H8)n)
- Dolichyl phosphate D-mannose (C03862, C26H47O9P(C5H8)n)

[Substrate-product pairs]
- GDP / GDP-mannose (RC00005)
- Dolichyl phosphate / Dolichyl phosphate D-mannose (RC00005)

[Pathways]
- N-Glycan biosynthesis (map00510)
- Metabolic pathways (map01100)

Name of this reaction: GDPmannose:dolichyl-phosphate O-beta-D-mannosyltransferase
KEGG reaction R01009

[Enzymes]
- dolichyl-phosphate beta-D-mannosyltransferase (EC 2.4.1.83)

[Orthologs]
- dolichol-phosphate mannosyltransferase (DPM1, K00721): human DPM1; budding yeast DPM1; Arabidopsis DPMS1
- dolichol phosphate-mannose biosynthesis regulatory protein (DPM2, K09658): human DPM2; Arabidopsis DPMS2
- dolichol-phosphate mannosyltransferase subunit 3 (DPM3, K09659): human DPM3; Arabidopsis DPMS3

[Cross-references]
- RHEA: 21187
